Processing pathways for normal and mutant forms of lamin A
The impact of alterations in lamin A on genome integrity. Alannah J. DiCintio, et al. Mutat Res Rev Mutat Res. 2026;797(NA). PMC13283756, F2

Processing pathways for normal and mutant forms of lamin A. The normal form of lamin A does not contain a farnesyl or methyl group following complete processing. Progerin, the mutant form of lamin A produced in HGPS, has a 50 amino acid deletion due to abnormal splicing. The deletion in progerin eliminates a ZMPSTE24 cleavage site, resulting in retention of farnesyl and methyl groups. Prelamin A that accumulates in cases of ZMPSTE24 deficiency also retains farnesyl and methyl groups due to lack of ZMPSTE24 cleavage (Figure created in Biorender.)
